TBXA2R (thromboxane A2 receptor)
Homo sapiens, PhosphoSitePlus regulatory sites

Protein type: GPCR, family 1; Membrane protein, integral; Membrane protein, multi-pass; Receptor, GPCR
UniProt: P21731

Modified sites with a known effect (10):
- S145 phosphorylation: FSRPAVAsQRRAWAT | domain 7tm_1 | function: receptor desensitization, altered | PMID 16956790
- S239 phosphorylation: AQQRPRDsEVEMMAQ | domain 7tm_1 | function: molecular association, regulation; receptor desensitization, altered; receptor internalization, altered | protein binding: ARRB2 (induced) | PMID 16956790
- S324 phosphorylation: RRLQPRLsTRPRSLS | function: molecular association, regulation; activity, inhibited | note: desensitization of thromboxane receptor to agonist binding | PMID 24490858
- S329 phosphorylation: RLSTRPRsLSLQPQL | function: receptor desensitization, altered | note: TXA2-R alpha is subject to cross-desensitization by the prostacyclin receptor which is mediated through direct PKA phosphorylation of S329. | PMID 10827090
- S330 phosphorylation: LSTRPRRsLTLWPSL | function: receptor desensitization, altered | PMID 12147288; 14530262
- S331 phosphorylation: STRPRSLsLQPQLTQ | function: activity, induced; receptor desensitization, induced; molecular association, regulation; receptor desensitization, altered | process: signaling pathway regulation | PMID 12370102; 17466390; 24490858
- T332 phosphorylation: TRPRRSLtLWPSLEY | function: receptor desensitization, altered | PMID 14530262
- T337 phosphorylation: LSLQPQLtQRSGLQ_ | function: receptor desensitization, induced; receptor desensitization, altered | process: signaling pathway regulation | PMID 15100160; 17466390
- S357 phosphorylation: RLPGSSDsRASASRA | function: molecular association, regulation; receptor desensitization, altered; receptor internalization, altered | protein binding: ARRB2 (induced) | PMID 16956790
- T399 phosphorylation: LLPFEPPtGKALSRK | function: receptor desensitization, altered | PMID 15100160
